trehalose-dimycolate--alpha-mycolate--ketomycolate-tdm3 (cpd16980) in ModelSEED biochemistry

formula C176H338O16, charge 0, mass 2706.0

BiGG tdm3

Formed in:
- alpha1-trehalose-monomyclolate + cis-keto1-trehalose-monomyclolate <=> TRHL + trehalose-dimycolate--alpha-mycolate--ketomycolate-tdm3 (rxn13535)
Consumed in:
- TRHL + trehalose-dimycolate--alpha-mycolate--methoxymycolate-tdm1 + trehalose-dimycolate--alpha-mycolate--ketomycolate-tdm3 <=> 2 H2O + tetramycolyl-hexaarabinoside--tdm1--tdm3--tre---Mtb (rxn13538)
- TRHL + trehalose-dimycolate--alpha-mycolate--methoxymycolate-tdm2 + trehalose-dimycolate--alpha-mycolate--ketomycolate-tdm3 <=> 2 H2O + tetramycolyl-hexaarabinoside--tdm2--tdm3--tre---Mtb (rxn13540)
- TRHL + trehalose-dimycolate--alpha-mycolate--ketomycolate-tdm3 + trehalose-dimycolate--alpha-mycolate--methoxymycolate-tdm4 <=> 2 H2O + tetramycolyl-hexaarabinoside--tdm3--tdm4--tre---Mtb (rxn13542)